Organism: Homo sapiens
Category: Metabolite Pathway / Drug Action

Summary
Etodolac is a non-steroidal anti-inflammatory drug (NSAID) that can be used to treat rheumatoid arthritis and osteoarthritis. Most NSAIDs are non-selective prostaglandin G/H synthase (a.k.a. cyclooxygenase or COX) inhibitors that act on both prostaglandin G/H synthase 1 and 2 (COX-1 and -2). Prostaglandin G/H synthase catalyzes the conversion of arachidonic acid to a number of prostaglandins involved in fever, pain, swelling, inflammation, and platelet aggregation. NSAIDs antagonize COX by binding to the upper portion of the active site, preventing its substrate, arachidonic acid, from entering the active site. The analgesic, antipyretic and anti-inflammatory effects of NSAIDs occur as a result of decreased prostaglandin synthesis. Etodolac was previously thought to be a non-selective COX inhibitor; however, it is now know that it is five to fifty times more selective for COX-2 than COX-1. The first part of this figure depicts the anti-inflammatory, analgesic and antipyretic pathway of etodolac. The latter portion of this figure depicts etodolac’s potential involvement in platelet aggregation. Prostaglandin synthesis varies across different tissue types. Platelets, anuclear cells derived from fragmentation from megakaryocytes, contain COX-1, but not COX-2. COX-1 activity in platelets is required for thromboxane A2 (TxA2)-mediated platelet aggregation. Platelet activation and coagulation do not normally occur in intact blood vessels. After blood vessel injury, platelets adhere to the subendothelial collagen at the site of injury. Activation of collagen receptors initiates phospholipase C (PLC)-mediated signaling cascades resulting in the release of intracellular calcium from the dense tubula system. The increase in intracellular calcium activates kinases required for morphological change, transition to procoagulant surface, secretion of granular contents, activation of glycoproteins, and the activation of phospholipase A2 (PLA2). Activation of PLA2 results in the liberation of arachidonic acid, a precursor to prostaglandin synthesis, from membrane phospholipids. The accumulation of TxA2, ADP and thrombin mediates further platelet recruitment and signal amplification. TxA2 and ADP stimulate their respective G-protein coupled receptors, thomboxane A2 receptor and P2Y purinoreceptor 12, and inhibit the production of cAMP via adenylate cyclase inhibition. This counteracts the adenylate cyclase stimulatory effects of the platelet aggregation inhibitor, PGI2, produced by neighbouring endothelial cells. Platelet adhesion, cytoskeletal remodeling, granular secretion and signal amplification are independent processes that lead to the activation of the fibrinogen receptor. Fibrinogen receptor activation exposes fibrinogen binding sites and allows platelet cross-linking and aggregation to occur. Neighbouring endothelial cells found in blood vessels express both COX-1 and COX-2. COX-2 in endothelial cells mediates the synthesis of PGI2, an effective platelet aggregation inhibitor and vasodilator, while COX-1 mediates vasoconstriction and stimulates platelet aggregation. PGI2 produced by endothelial cells encounters platelets in the blood stream and binds to the G-protein coupled prostacyclin receptor. This causes G-protein mediated activation of adenylate cyclase, which catalyzes the conversion of adenosine triphosphate (ATP) to cyclic AMP (cAMP). Four cAMP molecules then bind to the regulatory subunits of the inactive cAMP-dependent protein kinase holoenzyme causing dissociation of the regulatory subunits and leaving two active catalytic subunit monomers. The active subunits of cAMP-dependent protein kinase catalyze the phosphorylation of a number of proteins. Phosphorylation of inositol 1,4,5-trisphosphate receptor type 1 on the endoplasmic reticulum (ER) inhibits the release of calcium from the ER. This in turn inhibits the calcium-dependent events, including PLA2 activation, involved in platelet activation and aggregation. Inhibition of PLA2 decreases intracellular TxA2 and inhibits the platelet aggregation pathway. cAMP-dependent kinase also phosphorylates the actin-associated protein, vasodilator-stimulated phosphoprotein. Phosphorylation inhibits protein activity, which includes cytoskeleton reorganization and platelet activation. Etodolac preferentially inhibits COX-2 with little activity against COX-1. COX-2 inhibition in endothelial cells decreases the production of PGI2 and the ability of these cells to inhibit platelet aggregation and stimulate vasodilation. These effects are thought to be responsible for the adverse cardiovascular effects observed with other selective COX-2 inhibitors, such as rofecoxib, which has since been withdrawn from the market.

Reactions
1. PC(14:0/20:4(5Z,8Z,11Z,14Z)) + Water <=> LysoPC(14:0/0:0) + Arachidonic acid; enzyme: Cytosolic phospholipase A2 beta (PLA2G4B); EC 3.1.1.4; in Cytoplasm
2. Arachidonic acid + Oxygen + NADPH => Water + NADP + 20-Hydroxyeicosatetraenoic acid; enzyme: Leukotriene-B(4) omega-hydroxylase 2 (CYP4F3); in Endoplasmic Reticulum
3. Oxygen + Arachidonic acid => 12(S)-HPETE; enzyme: Arachidonate 12-lipoxygenase, 12S-type (ALOX12); in Cytoplasm
4. 12(S)-HPETE => 12(S)-HETE; spontaneous; in Endoplasmic Reticulum
5. 12(S)-HPETE => 12-KETE; spontaneous; in Endoplasmic Reticulum
6. Oxygen + Arachidonic acid => 15(S)-HPETE; enzyme: Arachidonate 15-lipoxygenase (ALOX15); in Cytoplasm
7. 15(S)-HPETE => 5,6-Epoxytetraene; spontaneous; in Endoplasmic Reticulum
8. 5,6-Epoxytetraene => Leukotriene A4; spontaneous; in Endoplasmic Reticulum
9. Water + Leukotriene A4 => Leukotriene B4; enzyme: Leukotriene A-4 hydrolase (LTA4H); EC 3.3.2.6; in Cytoplasm
10. Oxygen + NADPH + Leukotriene B4 => Water + 20-Hydroxy-leukotriene B4 + NADP; enzyme: Leukotriene-B(4) omega-hydroxylase 1 (CYP4F2); in Endoplasmic Reticulum Membrane
11. 20-Hydroxy-leukotriene B4 => 20-Carboxy-leukotriene B4; spontaneous; in Endoplasmic Reticulum
12. Leukotriene B4 => 12-Keto-leukotriene B4; spontaneous; in Endoplasmic Reticulum Membrane
13. Leukotriene A4 + Glutathione => Leukotriene C4; enzyme: Leukotriene C4 synthase (LTC4S); EC 4.4.1.20; in Endoplasmic Reticulum Membrane
14. Water + Leukotriene C4 => Leukotriene D4 + L-Glutamic acid; enzyme: Gamma-glutamyltranspeptidase 1 (GGT1); in Cytoplasm
15. 15(S)-HPETE + 2 Glutathione => Water + Oxidized glutathione + 15(S)-HETE; enzyme: Glutathione peroxidase 1 (GPX1); EC 1.11.1.9; in Cytoplasm
16. 15(S)-HPETE + Oxygen => Water + 15H-11,12-EETA; enzyme: Cytochrome P450 2C8 (CYP2C8); EC 1.14.14.1; in Endoplasmic Reticulum Membrane
17. Oxygen + 15H-11,12-EETA => Water + 11,12,15-THETA; enzyme: Cytochrome P450 2C8 (CYP2C8); EC 1.14.14.1; in Endoplasmic Reticulum Membrane
18. 15(S)-HPETE + Oxygen => Water + 11H-14,15-EETA; enzyme: Cytochrome P450 2C8 (CYP2C8); EC 1.14.14.1; in Endoplasmic Reticulum Membrane
19. Oxygen + 11H-14,15-EETA => Water + 11,14,15-THETA; enzyme: Cytochrome P450 2C8 (CYP2C8); EC 1.14.14.1; in Endoplasmic Reticulum Membrane
20. Oxygen + Arachidonic acid => 8(S)-HPETE; enzyme: Arachidonate 15-lipoxygenase B (ALOX15B); in Cytoplasm
21. 8(S)-HPETE => 8-HETE; spontaneous; in Endoplasmic Reticulum
22. Arachidonic acid + Oxygen => Water + 20-Hydroxyeicosatetraenoic acid; enzyme: Cytochrome P450 4F8 (CYP4F8) in Endoplasmic Reticulum, Cytochrome P450 2U1 (CYP2U1), Cytochrome P450 4A11 (CYP4A11); EC 1.14.15.3; in Endoplasmic Reticulum Membrane
23. Arachidonic acid => 8-Isoprostane; spontaneous; in Endoplasmic Reticulum
24. 8-Isoprostane => 2,3-Dinor-8iso prostaglandin F1α; spontaneous; in Endoplasmic Reticulum
25. 8-Isoprostane => 2,3-Dinor-8iso prostaglandin F2α; spontaneous; in Endoplasmic Reticulum
26. Oxygen + Arachidonic acid => Water + 5,6-Epoxy-8,11,14-eicosatrienoic acid; enzyme: Cytochrome P450 2B6 (CYP2B6); EC 1.14.13.-; in Endoplasmic Reticulum Membrane
27. Water + 5,6-Epoxy-8,11,14-eicosatrienoic acid => 5,6-DHET; enzyme: Epoxide hydratase 2 (EPHX2); in Cytoplasm
28. Oxygen + Arachidonic acid => Water + 8,9-Epoxyeicosatrienoic acid; enzyme: Cytochrome P450 2B6 (CYP2B6); EC 1.14.13.-; in Endoplasmic Reticulum Membrane
29. Water + 8,9-Epoxyeicosatrienoic acid => 8,9-DiHETrE; enzyme: Epoxide hydratase 2 (EPHX2); in Cytoplasm
30. Oxygen + Arachidonic acid => Water + 5-HPETE; enzyme: Arachidonate 5-lipoxygenase (ALOX5); EC 1.13.11.34; in Cytoplasm
31. 5-HPETE + 2 Glutathione => 5-HETE + Water + Oxidized glutathione; enzyme: Glutathione peroxidase 1 (GPX1); EC 1.11.1.9; in Cytoplasm
32. 5-HETE => 5-KETE; spontaneous; in Endoplasmic Reticulum
33. Oxygen + 5-HPETE => Water + Leukotriene A4; enzyme: Arachidonate 5-lipoxygenase (ALOX5); EC 1.13.11.34; in Cytoplasm
34. Oxygen + Arachidonic acid => 19(S)-HETE + Water; enzyme: Cytochrome P450 2U1 (CYP2U1), Cytochrome P450 2J2 (CYP2J2), Cytochrome P450 2E1 (CYP2E1); in Endoplasmic Reticulum Membrane
35. Oxygen + Arachidonic acid => 12(R)-HPETE; enzyme: Arachidonate 12-lipoxygenase, 12R-type (ALOX12B); EC 1.13.11.-; in Endoplasmic Reticulum Membrane
36. 12(R)-HPETE => 12(R)-HETE; spontaneous; in Endoplasmic Reticulum
37. Oxygen + Arachidonic acid => Water + 11,12-Epoxyeicosatrienoic acid; enzyme: Cytochrome P450 2B6 (CYP2B6); EC 1.14.13.-; in Endoplasmic Reticulum Membrane
38. 11,12-Epoxyeicosatrienoic acid + Water => 11,12-DiHETrE; enzyme: Epoxide hydratase 2 (EPHX2); in Cytoplasm
39. Oxygen + Arachidonic acid => Water + 16(R)-HETE; enzyme: Cytochrome P450 2C8 (CYP2C8); EC 1.14.14.1; in Endoplasmic Reticulum Membrane
40. Oxygen + Arachidonic acid => Water + 14,15-Epoxy-5,8,11-eicosatrienoic acid; enzyme: Cytochrome P450 2B6 (CYP2B6); EC 1.14.13.-; in Endoplasmic Reticulum Membrane
41. 14,15-Epoxy-5,8,11-eicosatrienoic acid + Water => 14,15-DiHETrE; enzyme: Epoxide hydratase 2 (EPHX2); in Cytoplasm
42. 2 Oxygen + Arachidonic acid => Prostaglandin G2; enzyme: Prostaglandin G/H synthase 2 (PTGS2), Prostaglandin G/H synthase 1 (PTGS1); EC 1.14.99.1; in Endoplasmic Reticulum Membrane
43. Prostaglandin G2 => Water + Prostaglandin H2; enzyme: Prostaglandin G/H synthase 2 (PTGS2), Prostaglandin G/H synthase 1 (PTGS1); EC 1.14.99.1; in Endoplasmic Reticulum Membrane
44. Prostaglandin H2 => Thromboxane A2; enzyme: Thromboxane-A synthase (TBXAS1); EC 5.3.99.5; in Endoplasmic Reticulum Membrane
45. Thromboxane A2 => Thromboxane B2; spontaneous; in Endoplasmic Reticulum
46. Thromboxane B2 => 11-Dehydro-thromboxane B2; spontaneous; in Endoplasmic Reticulum
47. Prostaglandin H2 => Prostaglandin I2; enzyme: Prostacyclin synthase (PTGIS); EC 5.3.99.4; in Endoplasmic Reticulum Membrane
48. Prostaglandin I2 => 6-Keto-prostaglandin F1a; spontaneous; in Endoplasmic Reticulum
49. 6-Keto-prostaglandin F1a => 6-Ketoprostaglandin E1; spontaneous; in Endoplasmic Reticulum
50. Prostaglandin H2 => Prostaglandin E2; enzyme: Prostaglandin E synthase (PTGES); EC 5.3.99.3; in Endoplasmic Reticulum Membrane
51. Prostaglandin E2 + NADPH => Prostaglandin F2a + NADP; enzyme: Carbonyl reductase [NADPH] 1 (CBR1); in Cytoplasm
52. Prostaglandin E2 => Prostaglandin A2; spontaneous; in Endoplasmic Reticulum
53. Prostaglandin A2 => Prostaglandin-c2; spontaneous; in Endoplasmic Reticulum
54. Prostaglandin-c2 => Prostaglandin B2; spontaneous; in Endoplasmic Reticulum
55. Prostaglandin H2 => Prostaglandin D2; enzyme: Prostaglandin-H2 D-isomerase (PTGDS); EC 5.3.99.2; in Cytoplasm
56. Prostaglandin D2 => Prostaglandin J2; spontaneous; in Endoplasmic Reticulum
57. Prostaglandin J2 => δ-12-Prostaglandin J2; spontaneous; in Endoplasmic Reticulum
58. δ-12-Prostaglandin J2 => 15-Deoxy-d-12,14-PGJ2; spontaneous; in Endoplasmic Reticulum
59. Prostaglandin D2 + NADPH => 11-Epi-PGF2a + NADP; enzyme: Aldo-keto reductase family 1 member C3 (AKR1C3); in Cytoplasm
60. Prostaglandin H2 => Prostaglandin F2a; enzyme: Prostamide/prostaglandin F synthase (PRXL2B); EC 1.11.1.20; in Cytoplasm

Regulation
Etodolac inhibits (-) Prostaglandin G/H synthase 2 (PTGS2)

Proteins
Cytochrome P450 4A11 (CYP4A11, Q02928); Aldo-keto reductase family 1 member C3 (AKR1C3, P42330); Leukotriene C4 synthase (LTC4S, Q16873); Glutathione peroxidase 1 (GPX1, P07203); Cytochrome P450 2U1 (CYP2U1, Q7Z449); Cytochrome P450 2E1 (CYP2E1, P05181); Cytochrome P450 2B6 (CYP2B6, P20813); Cytochrome P450 4F8 (CYP4F8, P98187); Cytochrome P450 2J2 (CYP2J2, P51589); Cytochrome P450 2C8 (CYP2C8, P10632); Prostaglandin-H2 D-isomerase (PTGDS, P41222); Thromboxane-A synthase (TBXAS1, P24557); Prostaglandin E synthase (PTGES, O14684); Carbonyl reductase [NADPH] 1 (CBR1, P16152); Cytosolic phospholipase A2 beta (PLA2G4B, P0C869); Prostacyclin synthase (PTGIS, Q16647); Bifunctional epoxide hydrolase 2 (EPHX2, P34913); Gamma-glutamyltranspeptidase 1 (GGT1, P19440); Leukotriene-B(4) omega-hydroxylase 2 (CYP4F3, Q08477); Leukotriene-B(4) omega-hydroxylase 1 (CYP4F2, P78329); Leukotriene A-4 hydrolase (LTA4H, P09960); Prostamide/prostaglandin F synthase (PRXL2B, Q8TBF2); Arachidonate 15-lipoxygenase (ALOX15, P16050); Arachidonate 12-lipoxygenase, 12S-type (ALOX12, P18054); Arachidonate 15-lipoxygenase B (ALOX15B, O15296); Prostaglandin G/H synthase 1 (PTGS1, P23219); Prostaglandin G/H synthase 2 (PTGS2, P35354); Arachidonate 5-lipoxygenase (ALOX5, P09917); Arachidonate 12-lipoxygenase, 12R-type (ALOX12B, O75342)

Metabolites
11,12,15-THETA; 11,12-DiHETrE; 11,12-Epoxyeicosatrienoic acid; 11,14,15-THETA; 11-Dehydro-thromboxane B2; 11-Epi-PGF2a; 11H-14,15-EETA; 12(R)-HETE; 12(R)-HPETE; 12(S)-HETE; 12(S)-HPETE; 12-KETE; 12-Keto-leukotriene B4; 14,15-DiHETrE; 14,15-Epoxy-5,8,11-eicosatrienoic acid; 15(S)-HETE; 15(S)-HPETE; 15-Deoxy-d-12,14-PGJ2; 15H-11,12-EETA; 16(R)-HETE; 19(S)-HETE; 2,3-Dinor-8iso prostaglandin F1α; 2,3-Dinor-8iso prostaglandin F2α; 20-Carboxy-leukotriene B4; 20-Hydroxy-leukotriene B4; 20-Hydroxyeicosatetraenoic acid; 5,6-DHET; 5,6-Epoxy-8,11,14-eicosatrienoic acid; 5,6-Epoxytetraene; 5-HETE; 5-HPETE; 5-KETE; 6-Keto-prostaglandin F1a; 6-Ketoprostaglandin E1; 8(S)-HPETE; 8,9-DiHETrE; 8,9-Epoxyeicosatrienoic acid; 8-HETE; 8-Isoprostane; Arachidonic acid; Etodolac; Glutathione; L-Glutamic acid; Leukotriene A4; Leukotriene B4; Leukotriene C4; Leukotriene D4; LysoPC(14:0/0:0); NADP; NADPH; Oxidized glutathione; Oxygen; PC(14:0/20:4(5Z,8Z,11Z,14Z)); Prostaglandin A2; Prostaglandin B2; Prostaglandin D2; Prostaglandin E2; Prostaglandin F2a; Prostaglandin G2; Prostaglandin H2; Prostaglandin I2; Prostaglandin J2; Prostaglandin-c2; Thromboxane A2; Thromboxane B2; Water; δ-12-Prostaglandin J2

References
PMID 6226358, PMID 6225520, PMID 1717225, PMID 17694363, PMID 2146130, PMID 1714278, PMID 14965265

Pathway: Etodolac Action Pathway (SMP0000084, PW000129)